Pathway figure: Adenosine receptor-mediated signaling pathways
Paper: Beneficial and detrimental role of adenosine signaling in diseases and therapy. Hong Liu, et al. J Appl Physiol (1985). 2015 Nov 15;119(10):1173-1182. PMC4839494, F2
Candidate Homo sapiens genes, from OCR of the figure and alias matching: ADORA1, ADORA2A, ADORA2B, ADORA3, IL6

Caption: Adenosine receptor-mediated signaling pathways. Extracellular adenosine functions as signaling molecule by engaging cell surface adenosine receptors (ADORA1, ADORA2A, ADORA2B, and ADORA3). ADORA1 and ADORA3 adenosine receptors are coupled to adenylyl cyclase (AC) by the inhibitory G-protein subunit (Gαi) and thereby can lower intracellular levels of the second messenger cyclic adenosine monophosphate (cAMP). In contrast, the ADORA2A and ADORA2B adenosine receptors can induce AC by the stimulatory G-protein subunit (Gαs) and therefore can induce intracellular cAMP levels. Activation of both ADORA1 and ADORA2B stimulates phosphatidylinositol 3-kinase (PI3K)/AKT pathway, and activation of both ADORA2A and ADORA2B induces release of ROS, EETs, and PGI2. PKA, protein kinase A; PLC, phospholipase C; ROS, reactive oxygen species; EETs, epoxyeicosatrienoic acids; PGI2, prostacyclin; eNOS, endothelial NO synthase; NO, nitric oxide; IL-6, interleukin 6; MAPK, mitogen-activated protein kinases; ERK, extracellular signal-protein kinase.
